Reaction: Reduced glutathione + 1-Bromo-2,4-dinitrobenzene <-> S-(2,4-Dinitrophenyl)glutathione + Hydrobromic acid (SABIO-RK)

Homo sapiens: glutathione transferase (EC 2.5.1.18), HPGDS (O60760). Source: Mammalian class Sigma glutathione S-transferases: catalytic properties and tissue-specific expression of human and rat GSH-dependent prostaglandin D2 synthases (PMID 11672424).
  - 1-Bromo-2,4-dinitrobenzene + Reduced glutathione => S-(2,4-Dinitrophenyl)glutathione + Hydrobromic acid; tissue placenta
Rattus norvegicus: glutathione transferase (EC 2.5.1.18), Hpgds (O35543). Source: Mammalian class Sigma glutathione S-transferases: catalytic properties and tissue-specific expression of human and rat GSH-dependent prostaglandin D2 synthases (PMID 11672424).
  - Reduced glutathione + 1-Bromo-2,4-dinitrobenzene => Hydrobromic acid + S-(2,4-Dinitrophenyl)glutathione; tissue spleen; specific enz. activity 0.0002933 ± 1.333e-05 mol s^-1 g^-1